Pathway figure: Two arms of the insulin signaling pathway in skeletal muscle cells
Paper: Promoting Glucose Transporter-4 Vesicle Trafficking along Cytoskeletal Tracks: PAK-Ing Them Out. Ragadeepthi Tunduguru, et al. Front Endocrinol (Lausanne). 2017;8:329. PMC5701999, Figure 3
Possible Homo sapiens genes, matched automatically to the figure's text: VAMP2, STX4, PDK1, TBC1D1, RAC1, PAK1

Caption: Two arms of the insulin signaling pathway in skeletal muscle cells. Insulin binding to the insulin receptor (IR) results in the activation of phosphoinositide-3-kinase (PI3K), downstream of which the pathway bifurcates into at least two signaling pathways just downstream of PI3K: the canonical AKT→Rab-dependent pathway, and the non-canonical Ras-related C3 botulinum toxin substrate 1 (Rac1)→p21-activated kinase 1 (PAK1)-dependent actin remodeling pathway. (A) Activation of phosphoinositide-dependent-kinase 1 (PDK1) triggers it to phosphorylate and activate AKT. Activated AKT in turn phosphorylates and inactivates AS160 and TBCID1, thus facilitating Rab-GTP mediated glucose transporter-4 (GLUT4) storage vesicle (GSV) translocation. (B) Activated Rac1 downstream of PI3K recruits its downstream effector PAK1. Activated PAK1 triggers phosphorylation of p41-ARC and its interactions with N-WASP and cortactin, promoting filamentous actin (F-actin) polymerization. PAK1 activation also triggers actin depolymerization via cofilin, effectively generating the globular actin (G-actin) substrate required for F-actin polymerization, a cyclic process referred to as actin remodeling. Cortical actin remodeling facilitates GSV translocation to and fusion with the cell surface with the help of SNARE complex proteins, vesicle associated membrane protein-2 (VAMP2), Syntaxin 4 (STX4), and synaptosomal-associated protein-23 (SNAP-23), facilitating glucose uptake by the insulin-responsive skeletal muscle cells.
